# The Phage Mu Holin-like Releasin (Releasin) Family (TC 1.E.66)

Transporter Classification Database family. Class 1: Channels/Pores; subclass 1.E: Holins.

The Phage Mu Holin-like Releasin (Releasin) Family

Bacteriophage Mu has been shown to have only one lysis gene, the endolysin gp22. This is surprising because lysis by Caudovirales phages usually requires proteins which disrupt all three layers of the cell envelope, a holin, an endolysin, and a spanin targeting the cytoplasmic membrane, peptidoglycan (PG), and outer membrane (OM), respectively, with the holin determining the timing of lysis initiation. Chamblee et al. 2022 found that gp22 is a signal-anchor-release (SAR) endolysin and identified gp23 and gp23.1 as two-component spanin subunits (see TC family 1.M.7). However, Mu lacks a typical holin and instead encodes a membrane-tethered cytoplasmic protein, gp25 (DUF2730), which is required for the release of the SAR endolysin. Mutational analysis showed that this dependence on gp25 is conferred by lysine residues at positions 6 and 7 of the short cytoplasmic domain of gp22. gp25, (a releasin), also facilitates the release of SAR endolysins from other phages. Moreover, the entire length of gp25, including its N-terminal transmembrane domain, belongs to a protein family, DUF2730, found in many Mu-like phages, including those with cytoplasmic endolysins. Mechanism of releasin function as a rationale for Mu lysis without holin control was discussed (Chamblee et al. 2022 ).

Host cell lysis is the terminal event of the bacteriophage infection cycle. In Gram-negative hosts, lysis requires proteins that disrupt each of the three cell envelope components, only one of which has been identified in Mu: the endolysin gp22. gp22 is a SAR endolysin, a muralytic enzyme that activates upon release from the membrane to degrade the cell wall. Genes 23 and 23.1 are spanin subunits used for outer membrane disruption. But Mu is the first characterized Caudovirales phage to lack a holin, a protein that disrupts the inner membrane and is traditionally known to release endolysins. Instead, a lysis protein, termed the 'releasin', is used by Mu for SAR endolysin release. This is an example of a system where the dynamic membrane localization of one protein is controlled by a secondary protein (Chamblee et al. 2022).